cAMP-dependent protein kinase inhibitor alpha
KEGG ortholog K15985
Symbol: PKIA

## Pathways
  Alcoholism (map05034)

## Genes in model organisms
  Homo sapiens (human): PKIA
  Mus musculus (house mouse): Pkia
  Rattus norvegicus (rat): Pkia
  Danio rerio (zebrafish): pkia

## Cross-references
  GO: 0004862

## References
  Olsen SR and Uhler MD. Inhibition of protein kinase-A by overexpression of the cloned human protein kinase inhibitor. Mol Endocrinol 5:1246-56 (1991) PMID:1770951
  Repunte-Canonigo V et al. Increased expression of protein kinase A inhibitor alpha (PKI-alpha) and decreased PKA-regulated genes in chronic intermittent alcohol exposure. Brain Res 1138:48-56 (2007) PMID:17270154
